# PCDHGB2
Organism: Homo sapiens

Complexes listed under this subunit:
- Pcdha7-Pcdhgb2 complex: PCDHA7, PCDHGB2 [Compleat; PMID 15347688]
- Pcdhga1-Pcdhgb2 complex: PCDHA4, PCDHGB2 [Compleat; PMID 15347688]